Organisms with evidence: not recorded in this copy
Source: MetaCyc
The source copy stores no step order; order and directions below are inferred from shared metabolites.

Steps:
1. FAD + a [protein]-L-histidine + H+ => a [protein]-L-histidine-FADH2
   no enzyme is linked to this step in the database
2. a [protein]-L-histidine-FADH2 + oxygen + H+ => a [protein]-L-histidine-flavin-N5-oxide + H2O
   no enzyme is linked to this step in the database

Pathway name: flavin-N5-oxide biosynthesis

Identifier: PWY-8063
Synonyms: FAD-N5-oxide biosynthesis
Pathway class: Enzyme Cofactor Biosynthesis; Protein Modification
Expected taxonomic range: Bacteria
